Organism: Bos taurus
Type: enzyme
General function: Involved in cytokine activity
Specific function: Paracrine hormone primarily responsible for maternal recognition of pregnancy. Interacts with endometrial receptors, probably type I interferon receptors, and blocks estrogen receptor expression, preventing the estrogen-induced increase in oxytocin receptor expression in the endometrium. This results in the suppression of the pulsatile endometrial release of the luteolytic hormone prostaglandin F2-alpha, hindering the regression of the corpus luteum (luteolysis) and therefore a return to ovarian cyclicity. This, and a possible direct effect of IFN-tau on prostaglandin synthesis, leads in turn to continued ovarian progesterone secretion, which stimulates the secretion by the endometrium of the nutrients required for the growth of the conceptus. In summary, displays particularly high antiviral and antiproliferative potency concurrently with particular weak cytotoxicity, high antiluteolytic activity and immunomodulatory properties. In contrast with other IFNs, IFN-tau is not virally inducible.

## Associated metabolites
Oxytocin

Protein: Interferon tau-3 (gene IFNT3, UniProt P56831, BMDBP01833)